1-hydroxymethylmidazolam
Rattus norvegicus, Comparative Toxicogenomics Database, MeSH C040081

1-hydroxymethylmidazolam binds to protein:
- Tspo (PMID 7603229)

1-hydroxymethylmidazolam metabolite binds to protein:
- Tspo (PMID 7603229)

Effects on cell and tissue processes:
- [Dexamethasone results in increased xenobiotic metabolic process] which results in increased chemical synthesis of 1-hydroxymethylmidazolam, in Intestines, Epithelial Cells, Microsomes (PMID 11091129)
- [Dexamethasone results in increased xenobiotic metabolic process] which results in increased chemical synthesis of 1-hydroxymethylmidazolam, in Microsomes, Liver (PMID 11091129)
- [Glycerol results in decreased xenobiotic metabolic process] which results in decreased chemical synthesis of 1-hydroxymethylmidazolam, in Microsomes, Liver (PMID 11091129)
- [Ketoconazole results in decreased xenobiotic metabolic process] which results in decreased chemical synthesis of 1-hydroxymethylmidazolam, in Intestines, Epithelial Cells, Microsomes (PMID 11091129)
- [Ketoconazole results in decreased xenobiotic metabolic process] which results in decreased chemical synthesis of 1-hydroxymethylmidazolam, in Microsomes, Liver (PMID 11091129)
- [[mHA11 affects xenobiotic metabolic process] which results in decreased metabolism of Midazolam] which results in decreased abundance of 1-hydroxymethylmidazolam, in Microsomes, Liver (PMID 31145889)
- [Troleandomycin results in decreased xenobiotic metabolic process] which results in decreased chemical synthesis of 1-hydroxymethylmidazolam, in Intestines, Epithelial Cells, Microsomes (PMID 11091129)
